DPYSL3
Type: protein
Organism: Homo sapiens
Identifier: Q14195
Protein name: Dihydropyrimidinase-related protein 3

Curated causal relations that act on it:
1. CDK5 (Cyclin-dependent kinase 5) up-regulates the activity of DPYSL3 by phosphorylation at Thr514 (TTTPKGGtPAGSARG), Ser518 (KGGTPAGsARGSPTR), Thr509 (PVFDLTTtPKGGTPA).
  Evidence (PMID 16611631; Homo sapiens): Together, these results suggest that crmp4 is able to increase neurite formation and elongation in neurons, although not as potently as crmp2, and that this process is regulated by ser522/ser518/thr514/thr509 phosphorylation in both cases. We demonstrate that cdk5 primes crmp2 and crmp4 for subsequent phosphorylation by gsk3, whereas dyrk2, phosphorylates and primes only crmp4 in vitro
2. DYRK2 (Dual specificity tyrosine-phosphorylation-regulated kinase 2) up-regulates the activity of DPYSL3 by phosphorylation at Ser518 (KGGTPAGsARGSPTR), Thr514 (TTTPKGGtPAGSARG), Thr509 (PVFDLTTtPKGGTPA).
  Evidence (PMID 16611631; Homo sapiens): Together, these results suggest that crmp4 is able to increase neurite formation and elongation in neurons, although not as potently as crmp2, and that this process is regulated by ser522/ser518/thr514/thr509 phosphorylation in both cases. We demonstrate that cdk5 primes crmp2 and crmp4 for subsequent phosphorylation by gsk3, whereas dyrk2, phosphorylates and primes only crmp4 in vitro
3. GSK3B (Glycogen synthase kinase-3 beta) up-regulates the activity of DPYSL3 by phosphorylation at Ser518 (KGGTPAGsARGSPTR), Thr509 (PVFDLTTtPKGGTPA), Thr514 (TTTPKGGtPAGSARG).
  Evidence (PMID 16611631; Rattus norvegicus): Together, these results suggest that crmp4 is able to increase neurite formation and elongation in neurons, although not as potently as crmp2, and that this process is regulated by ser522/ser518/thr514/thr509 phosphorylation in both cases. We demonstrate that cdk5 primes crmp2 and crmp4 for subsequent phosphorylation by gsk3, whereas dyrk2, phosphorylates and primes only crmp4 in vitro
4. GSK3B (Glycogen synthase kinase-3 beta) down-regulates the activity of DPYSL3 by phosphorylation at Ser522 (PAGSARGsPTRPNPP).
  Evidence (PMID 16611631; Rattus norvegicus, neuron): Primary rat cortical neurons were treated with purvalanol, a more potent inhibitor of cdk5 and dyrk2 than roscovitine (25). Phosphorylation was monitored using antibodies that specifically recognize crmp2 when phosphorylated at thr514/thr509, or crmp4 when phosphorylated at thr509. Loss of phosphorylation of ser522 will prevent subsequent phosphorylation of ser518/thr514/thr509 by gsk3. Together, these results suggest that crmp4 is able to increase neurite formation and elongation in neurons, although not as potently as crmp2, and that this process is regulated by ser522/ser518/thr514/thr509 phosphorylation in both cases. We demonstrate that cdk5 primes crmp2 and crmp4 for subsequent phosphorylation by gsk3, whereas dyrk2, phosphorylates and primes only crmp4 in vitro